KCNJ10 (potassium inwardly-rectifying channel, subfamily J, member 10)
Signalling relations curated in SPIKE. Organism: Homo sapiens.

- Interacts with: IL16 (IP) [PMID 16189514]